# UDP-N-acetyl-2-amino-2-deoxyglucuronate dehydrogenase
KEGG ortholog K13016
Symbol: wbpB
EC: 1.1.1.335

## Reactions catalysed
* UDP-N-acetyl-2-amino-2-deoxy-D-glucuronate + NAD+ <=> UDP-2-acetamido-2-deoxy-alpha-D-ribo-hex-3-uluronate + NADH + H+ (R10140)

## Pathways
* O-Antigen nucleotide sugar biosynthesis (map00541)
* Metabolic pathways (map01100)
* Biosynthesis of nucleotide sugars (map01250)

## Modules
* UDP-ManNAc3NAcA biosynthesis, UDP-GlcNAc => UDP-ManNAc3NAcA (M01035)

## Functional classification
* Enzymes > 1. Oxidoreductases > 1.1  Acting on the CH-OH group of donors > 1.1.1  With NAD+ or NADP+ as acceptor > 1.1.1.335  UDP-N-acetyl-2-amino-2-deoxyglucuronate dehydrogenase

## Genes in model organisms
* Pseudomonas aeruginosa PAO1: wbpB

## Cross-references
* COG: COG0673

## References
* Larkin A and Imperiali B. Biosynthesis of UDP-GlcNAc(3NAc)A by WbpB, WbpE, and WbpD: enzymes in the Wbp pathway responsible for O-antigen assembly in Pseudomonas aeruginosa PAO1. Biochemistry 48:5446-55 (2009) doi:10.1021/bi900186u
